RPL26L1 (Homo sapiens): relations recorded in Comparative Toxicogenomics Database
Pathway Commons computed the links between genes from records about chemicals. Many just mean that two genes share a chemical or a treatment in the cited papers.

RPL26L1 has its expression controlled by INS [PMID 28628672].
RPL26L1 has its state changed by AQP7 [PMID 11972053, 32406909]; AQP9 [PMID 11972053, 19341753, 32406909]; AS3MT [PMID 28537708, 32406909]; CTSL [PMID 23968587, 32406909]; GSTO1 [PMID 16930657, 32406909]; PNP [PMID 12928150, 19248796, 32406909]; SLCO1B1 [PMID 16479312, 32406909].
RPL26L1 is affected by 3',5'-cyclic UMP; 3-isobutyl-1-methyl-7H-xanthine [PMID 28628672]; Aflatoxin B2 alpha [PMID 30157460]; aristolochic acid A [PMID 33212167]; arsenite(3-) [PMID 32406909]; benzo[a]pyrene [PMID 30157460]; benzo[e]pyrene [PMID 30157460]; bisphenol A [PMID 37567409]; bisphenol F [PMID 28628672]; dexamethasone [PMID 28628672]; indometacin [PMID 28628672]; ivermectin [PMID 32959892]; methapyrilene [PMID 30157460]; paracetamol [PMID 26690555]; ribonucleotide; sodium arsenite [PMID 30528433, 34032870]; temozolomide [PMID 31758290].
RPL26L1 is in a complex with G3BP1.